Regulon: RpiR regulon
Species: Lactobacillus helveticus DPC 4571
Database: RegPrecise 3
Biological process: Sugar utilization
Regulator family: RpiR
Regulator locus tag: lhv_1519
Regulog: RpiR - Lactobacillaceae
Regulator type: Transcription factor
Regulation mode: repressor
Size: 1 genes in 1 operons
Method: comparative genomics reconstruction; positions are relative to the first gene's start codon

Regulated operons:
Operon rpiR
  Site: TGAAAATAAGTTACA at -118 (score 5.1)
  rpiR (lhv_1519): Predicted sugar utilization transcriptional regulator, RpiR family
